A drug

Properties
  Formula: C14H24N2O10
  Exact mass: 380.1431
  Mol weight: 380.35

Efficacy
  Pharmaceutic aid

Name of this drug: Egtazic acid (USAN)
KEGG drug D03967

Cross-references
  CAS: 67-42-5
  PubChem: 47205953
  LigandBox: D03967
  NIKKAJI: J10.340C
